Apol9b, apolipoprotein L 9b (Mus musculus)

Lipid-related gene in the LIPID MAPS Proteome Database (LMP001068). Gene ID 71898. UniProt Q8C7I4.

Synonyms: 2310016F22Rik
Map Location: 15 E1 15
GO function: lipid binding (IEA)
GO process: lipid transport (IEA); lipoprotein metabolic process (IEA)
GO component: extracellular region (IEA)
Domains: Apolipoprotein L